Neurotransmitter uptake and metabolism In glial cells

Organism: Homo sapiens
Source: Reactome R-HSA-112313; GO: neurotransmitter uptake (GO:0001504)

Neuotransmitter uptake by astrocytes is mediated by a specific transporter located on the astrocytic membrane. The imported neurotransmitter is metabolized and transported back to the neuron.

Part of: Transmission across Chemical Synapses
Child pathways:
- Astrocytic Glutamate-Glutamine Uptake And Metabolism

Members (sub-pathways included) (4): GLUL, SLC1A2, SLC1A3, SLC38A1